Clofibrate (part 2 of 8)
Mus musculus, Comparative Toxicogenomics Database, MeSH D002994

- Clofibrate inhibits the reaction [[Fatty Acids, Nonesterified binds to ALB protein] which results in decreased expression of SOD1 protein] (PMID 21338618)
- Clofibrate inhibits the reaction [[Fatty Acids, Nonesterified binds to ALB protein] which results in increased abundance of Fatty Acids, Nonesterified] (PMID 21338618)
- Clofibrate inhibits the reaction [[Fatty Acids, Nonesterified binds to ALB protein] which results in increased expression of ICAM1 mRNA] (PMID 21338618)
- Clofibrate inhibits the reaction [[Fatty Acids, Nonesterified binds to ALB protein] which results in increased expression of PTGS2 mRNA] (PMID 21338618)
- Clofibrate inhibits the reaction [[Fatty Acids, Nonesterified binds to ALB protein] which results in increased expression of TNF mRNA] (PMID 21338618)
- Clofibrate promotes the reaction [[Fatty Acids, Nonesterified binds to ALB protein] which results in increased expression of NFKBIA mRNA] (PMID 21338618)
- Clofibrate promotes the reaction [PPARA protein results in decreased susceptibility to [Fatty Acids, Nonesterified binds to ALB protein]] (PMID 21338618)
- [Clofibrate co-treated with Acetaminophen] affects the expression of ALDH1A1 mRNA (PMID 17585979)
- [Clofibrate results in increased activity of PPARA protein] which results in increased expression of ALDH1A1 mRNA (PMID 22496397)
- PPARA affects the reaction [[Clofibrate co-treated with Acetaminophen] affects the expression of ALDH1A1 mRNA] (PMID 17585979)
- PPARA protein affects the reaction [Clofibrate results in increased expression of ALDH1A1 mRNA] (PMID 22496397)
- [Clofibrate co-treated with Acetaminophen] affects the expression of ALDH1A7 mRNA (PMID 17585979)
- PPARA affects the reaction [[Clofibrate co-treated with Acetaminophen] affects the expression of ALDH1A7 mRNA] (PMID 17585979)
- [Clofibrate co-treated with PPARA protein mutant form] results in increased expression of ALDH1B1 mRNA (PMID 22496397)
- [Clofibrate co-treated with Acetaminophen] affects the expression of ALDH2 mRNA (PMID 17585979)
- PPARA affects the reaction [[Clofibrate co-treated with Acetaminophen] affects the expression of ALDH2 mRNA] (PMID 17585979)
- [Clofibrate co-treated with Acetaminophen] affects the expression of ALDH3A2 mRNA (PMID 17585979)
- PPARA affects the reaction [[Clofibrate co-treated with Acetaminophen] affects the expression of ALDH3A2 mRNA] (PMID 17585979)
- PPARA protein affects the reaction [Clofibrate results in increased expression of ALDH3A2 mRNA] (PMID 22496397)
- [Clofibrate co-treated with Acetaminophen] affects the expression of ALDH9A1 mRNA (PMID 17585979)
- PPARA affects the reaction [[Clofibrate co-treated with Acetaminophen] affects the expression of ALDH9A1 mRNA] (PMID 17585979)
- PPARA protein affects the reaction [Clofibrate results in increased expression of ALDH9A1 mRNA] (PMID 22496397)
- [Clofibrate co-treated with Acetaminophen] affects the expression of ALG2 mRNA (PMID 17585979)
- PPARA affects the reaction [[Clofibrate co-treated with Acetaminophen] affects the expression of ALG2 mRNA] (PMID 17585979)
- [Clofibrate co-treated with Acetaminophen] affects the expression of AMELX mRNA (PMID 17585979)
- PPARA affects the reaction [[Clofibrate co-treated with Acetaminophen] affects the expression of AMELX mRNA] (PMID 17585979)
- [Clofibrate co-treated with Acetaminophen] affects the expression of ANK mRNA (PMID 17585979)
- PPARA affects the reaction [[Clofibrate co-treated with Acetaminophen] affects the expression of ANK mRNA] (PMID 17585979)
- [Clofibrate co-treated with Acetaminophen] affects the expression of ANKRD28 mRNA (PMID 17585979)
- PPARA affects the reaction [[Clofibrate co-treated with Acetaminophen] affects the expression of ANKRD28 mRNA] (PMID 17585979)
- [Clofibrate co-treated with Acetaminophen] affects the expression of ANKRD40 mRNA (PMID 17585979)
- PPARA affects the reaction [[Clofibrate co-treated with Acetaminophen] affects the expression of ANKRD40 mRNA] (PMID 17585979)
- [Clofibrate co-treated with Acetaminophen] affects the expression of ANXA5 mRNA (PMID 17585979)
- PPARA affects the reaction [[Clofibrate co-treated with Acetaminophen] affects the expression of ANXA5 mRNA] (PMID 17585979)
- [Clofibrate co-treated with Acetaminophen] affects the expression of AP1AR mRNA (PMID 17585979)
- PPARA affects the reaction [[Clofibrate co-treated with Acetaminophen] affects the expression of AP1AR mRNA] (PMID 17585979)
- [Clofibrate co-treated with Acetaminophen] affects the expression of AP3S1 mRNA (PMID 17585979)
- PPARA affects the reaction [[Clofibrate co-treated with Acetaminophen] affects the expression of AP3S1 mRNA] (PMID 17585979)
- [Clofibrate co-treated with Acetaminophen] affects the expression of APCS mRNA (PMID 17585979)
- PPARA affects the reaction [[Clofibrate co-treated with Acetaminophen] affects the expression of APCS mRNA] (PMID 17585979)
- [Clofibrate co-treated with Acetaminophen] affects the expression of APLNR mRNA (PMID 17585979)
- PPARA affects the reaction [[Clofibrate co-treated with Acetaminophen] affects the expression of APLNR mRNA] (PMID 17585979)
- [Clofibrate co-treated with Acetaminophen] affects the expression of APOA4 mRNA (PMID 17585979)
- PPARA affects the reaction [[Clofibrate co-treated with Acetaminophen] affects the expression of APOA4 mRNA] (PMID 17585979)
- [Clofibrate co-treated with Acetaminophen] affects the expression of APOF mRNA (PMID 17585979)
- PPARA affects the reaction [[Clofibrate co-treated with Acetaminophen] affects the expression of APOF mRNA] (PMID 17585979)
- [Clofibrate co-treated with Acetaminophen] affects the expression of APOM mRNA (PMID 17585979)
- PPARA affects the reaction [[Clofibrate co-treated with Acetaminophen] affects the expression of APOM mRNA] (PMID 17585979)
- [Clofibrate co-treated with Acetaminophen] affects the expression of AQP1 mRNA (PMID 17585979)
- PPARA affects the reaction [[Clofibrate co-treated with Acetaminophen] affects the expression of AQP1 mRNA] (PMID 17585979)
- [Clofibrate co-treated with Acetaminophen] affects the expression of AQP4 mRNA (PMID 17585979)
- PPARA affects the reaction [[Clofibrate co-treated with Acetaminophen] affects the expression of AQP4 mRNA] (PMID 17585979)
- [Clofibrate co-treated with Acetaminophen] affects the expression of ARHGAP35 mRNA (PMID 17585979)
- PPARA affects the reaction [[Clofibrate co-treated with Acetaminophen] affects the expression of ARHGAP35 mRNA] (PMID 17585979)
- [Clofibrate co-treated with Acetaminophen] affects the expression of ARHGAP5 mRNA (PMID 17585979)
- PPARA affects the reaction [[Clofibrate co-treated with Acetaminophen] affects the expression of ARHGAP5 mRNA] (PMID 17585979)
- [Clofibrate co-treated with Acetaminophen] affects the expression of ARHGEF3 mRNA (PMID 17585979)
- PPARA affects the reaction [[Clofibrate co-treated with Acetaminophen] affects the expression of ARHGEF3 mRNA] (PMID 17585979)
- [Clofibrate co-treated with Acetaminophen] affects the expression of ARL4A mRNA (PMID 17585979)
- PPARA affects the reaction [[Clofibrate co-treated with Acetaminophen] affects the expression of ARL4A mRNA] (PMID 17585979)
- [Clofibrate co-treated with Acetaminophen] affects the expression of ARL8B mRNA (PMID 17585979)
- PPARA affects the reaction [[Clofibrate co-treated with Acetaminophen] affects the expression of ARL8B mRNA] (PMID 17585979)
- [Clofibrate co-treated with Acetaminophen] affects the expression of ART3 mRNA (PMID 17585979)
- PPARA affects the reaction [[Clofibrate co-treated with Acetaminophen] affects the expression of ART3 mRNA] (PMID 17585979)
- [Clofibrate co-treated with Acetaminophen] affects the expression of ASF1A mRNA (PMID 17585979)
- PPARA affects the reaction [[Clofibrate co-treated with Acetaminophen] affects the expression of ASF1A mRNA] (PMID 17585979)
- [Clofibrate co-treated with Acetaminophen] affects the expression of ASF1B mRNA (PMID 17585979)
- PPARA affects the reaction [[Clofibrate co-treated with Acetaminophen] affects the expression of ASF1B mRNA] (PMID 17585979)
- [Clofibrate co-treated with Acetaminophen] affects the expression of ASGR2 mRNA (PMID 17585979)
- PPARA affects the reaction [[Clofibrate co-treated with Acetaminophen] affects the expression of ASGR2 mRNA] (PMID 17585979)
- [Clofibrate co-treated with Acetaminophen] affects the expression of ASIC5 mRNA (PMID 17585979)
- PPARA affects the reaction [[Clofibrate co-treated with Acetaminophen] affects the expression of ASIC5 mRNA] (PMID 17585979)
- [Clofibrate co-treated with Acetaminophen] affects the expression of ASPRV1 mRNA (PMID 17585979)
- PPARA affects the reaction [[Clofibrate co-treated with Acetaminophen] affects the expression of ASPRV1 mRNA] (PMID 17585979)
- [Clofibrate co-treated with Acetaminophen] affects the expression of ATAD3A mRNA (PMID 17585979)
- PPARA affects the reaction [[Clofibrate co-treated with Acetaminophen] affects the expression of ATAD3A mRNA] (PMID 17585979)
- [Clofibrate co-treated with Acetaminophen] affects the expression of ATF3 mRNA (PMID 17585979)
- PPARA affects the reaction [[Clofibrate co-treated with Acetaminophen] affects the expression of ATF3 mRNA] (PMID 17585979)
- [Clofibrate co-treated with Acetaminophen] affects the expression of ATF4 mRNA (PMID 17585979)
- PPARA affects the reaction [[Clofibrate co-treated with Acetaminophen] affects the expression of ATF4 mRNA] (PMID 17585979)
- [Clofibrate co-treated with Acetaminophen] affects the expression of ATF5 mRNA (PMID 17585979)
- PPARA affects the reaction [[Clofibrate co-treated with Acetaminophen] affects the expression of ATF5 mRNA] (PMID 17585979)
- [Clofibrate co-treated with Acetaminophen] affects the expression of ATG7 mRNA (PMID 17585979)
- PPARA affects the reaction [[Clofibrate co-treated with Acetaminophen] affects the expression of ATG7 mRNA] (PMID 17585979)
- [Clofibrate co-treated with Acetaminophen] affects the expression of ATP5F1C mRNA (PMID 17585979)
- PPARA affects the reaction [[Clofibrate co-treated with Acetaminophen] affects the expression of ATP5F1C mRNA] (PMID 17585979)
- [Clofibrate co-treated with Acetaminophen] affects the expression of ATP5F1D mRNA (PMID 17585979)
- PPARA affects the reaction [[Clofibrate co-treated with Acetaminophen] affects the expression of ATP5F1D mRNA] (PMID 17585979)
- [Clofibrate co-treated with Acetaminophen] affects the expression of ATP6V0A2 mRNA (PMID 17585979)
- PPARA affects the reaction [[Clofibrate co-treated with Acetaminophen] affects the expression of ATP6V0A2 mRNA] (PMID 17585979)
- [Clofibrate co-treated with Acetaminophen] affects the expression of ATP6V0B mRNA (PMID 17585979)
- PPARA affects the reaction [[Clofibrate co-treated with Acetaminophen] affects the expression of ATP6V0B mRNA] (PMID 17585979)
- [Clofibrate co-treated with Acetaminophen] affects the expression of ATXN10 mRNA (PMID 17585979)
- PPARA affects the reaction [[Clofibrate co-treated with Acetaminophen] affects the expression of ATXN10 mRNA] (PMID 17585979)
- [Clofibrate co-treated with Acetaminophen] affects the expression of AURKAIP1 mRNA (PMID 17585979)
- PPARA affects the reaction [[Clofibrate co-treated with Acetaminophen] affects the expression of AURKAIP1 mRNA] (PMID 17585979)
- [Clofibrate co-treated with Acetaminophen] affects the expression of B3GNT9 mRNA (PMID 17585979)
- PPARA affects the reaction [[Clofibrate co-treated with Acetaminophen] affects the expression of B3GNT9 mRNA] (PMID 17585979)
- [Clofibrate co-treated with Acetaminophen] affects the expression of BACH1 mRNA (PMID 17585979)
- PPARA affects the reaction [[Clofibrate co-treated with Acetaminophen] affects the expression of BACH1 mRNA] (PMID 17585979)
- [Clofibrate co-treated with Acetaminophen] affects the expression of BAG3 mRNA (PMID 17585979)
- PPARA affects the reaction [[Clofibrate co-treated with Acetaminophen] affects the expression of BAG3 mRNA] (PMID 17585979)
- [Clofibrate co-treated with Acetaminophen] affects the expression of BATF mRNA (PMID 17585979)
- PPARA affects the reaction [[Clofibrate co-treated with Acetaminophen] affects the expression of BATF mRNA] (PMID 17585979)
- [Clofibrate co-treated with Acetaminophen] affects the expression of BCAP29 mRNA (PMID 17585979)
- PPARA affects the reaction [[Clofibrate co-treated with Acetaminophen] affects the expression of BCAP29 mRNA] (PMID 17585979)
- [Clofibrate co-treated with Acetaminophen] affects the expression of BCL2L10 mRNA (PMID 17585979)
- PPARA affects the reaction [[Clofibrate co-treated with Acetaminophen] affects the expression of BCL2L10 mRNA] (PMID 17585979)
- [Clofibrate co-treated with Acetaminophen] affects the expression of BCL2L11 mRNA (PMID 17585979)
- PPARA affects the reaction [[Clofibrate co-treated with Acetaminophen] affects the expression of BCL2L11 mRNA] (PMID 17585979)
- [Clofibrate co-treated with Acetaminophen] affects the expression of BMP8B mRNA (PMID 17585979)
- PPARA affects the reaction [[Clofibrate co-treated with Acetaminophen] affects the expression of BMP8B mRNA] (PMID 17585979)
- [Clofibrate co-treated with Acetaminophen] affects the expression of BPIFA2 mRNA (PMID 17585979)
- PPARA affects the reaction [[Clofibrate co-treated with Acetaminophen] affects the expression of BPIFA2 mRNA] (PMID 17585979)
- [Clofibrate co-treated with Acetaminophen] affects the expression of BRD2 mRNA (PMID 17585979)
- PPARA affects the reaction [[Clofibrate co-treated with Acetaminophen] affects the expression of BRD2 mRNA] (PMID 17585979)
- [Clofibrate co-treated with Acetaminophen] affects the expression of BTF3 mRNA (PMID 17585979)
- PPARA affects the reaction [[Clofibrate co-treated with Acetaminophen] affects the expression of BTF3 mRNA] (PMID 17585979)
- [Clofibrate co-treated with Acetaminophen] affects the expression of BTG2 mRNA (PMID 17585979)
- PPARA affects the reaction [[Clofibrate co-treated with Acetaminophen] affects the expression of BTG2 mRNA] (PMID 17585979)
- [Clofibrate co-treated with Acetaminophen] affects the expression of C2 mRNA (PMID 17585979)
- PPARA affects the reaction [[Clofibrate co-treated with Acetaminophen] affects the expression of C2 mRNA] (PMID 17585979)
- [Clofibrate co-treated with Acetaminophen] affects the expression of C2CD3 mRNA (PMID 17585979)
- PPARA affects the reaction [[Clofibrate co-treated with Acetaminophen] affects the expression of C2CD3 mRNA] (PMID 17585979)
- [Clofibrate co-treated with Acetaminophen] affects the expression of C4BP mRNA (PMID 17585979)
- PPARA affects the reaction [[Clofibrate co-treated with Acetaminophen] affects the expression of C4BP mRNA] (PMID 17585979)
- [Clofibrate co-treated with Acetaminophen] affects the expression of CACNG1 mRNA (PMID 17585979)
- PPARA affects the reaction [[Clofibrate co-treated with Acetaminophen] affects the expression of CACNG1 mRNA] (PMID 17585979)
- [Clofibrate co-treated with Acetaminophen] affects the expression of CAPN2 mRNA (PMID 17585979)
- PPARA affects the reaction [[Clofibrate co-treated with Acetaminophen] affects the expression of CAPN2 mRNA] (PMID 17585979)
- [Clofibrate co-treated with Acetaminophen] affects the expression of CAPZB mRNA (PMID 17585979)
- PPARA affects the reaction [[Clofibrate co-treated with Acetaminophen] affects the expression of CAPZB mRNA] (PMID 17585979)
- [Clofibrate co-treated with Acetaminophen] affects the expression of CAR8 mRNA (PMID 17585979)
- PPARA affects the reaction [[Clofibrate co-treated with Acetaminophen] affects the expression of CAR8 mRNA] (PMID 17585979)
- [Clofibrate co-treated with Acetaminophen] affects the expression of CAT mRNA (PMID 17585979)
- PPARA affects the reaction [[Clofibrate co-treated with Acetaminophen] affects the expression of CAT mRNA] (PMID 17585979)
- [Clofibrate co-treated with Acetaminophen] affects the expression of CCND3 mRNA (PMID 17585979)
- PPARA affects the reaction [[Clofibrate co-treated with Acetaminophen] affects the expression of CCND3 mRNA] (PMID 17585979)
- [Clofibrate co-treated with Acetaminophen] affects the expression of CCNI mRNA (PMID 17585979)
- PPARA affects the reaction [[Clofibrate co-treated with Acetaminophen] affects the expression of CCNI mRNA] (PMID 17585979)
- [Clofibrate co-treated with Acetaminophen] affects the expression of CCS mRNA (PMID 17585979)
- PPARA affects the reaction [[Clofibrate co-treated with Acetaminophen] affects the expression of CCS mRNA] (PMID 17585979)
- [Clofibrate co-treated with Acetaminophen] affects the expression of CD151 mRNA (PMID 17585979)
- PPARA affects the reaction [[Clofibrate co-treated with Acetaminophen] affects the expression of CD151 mRNA] (PMID 17585979)
- [Clofibrate co-treated with Acetaminophen] affects the expression of CD247 mRNA (PMID 17585979)
- PPARA affects the reaction [[Clofibrate co-treated with Acetaminophen] affects the expression of CD247 mRNA] (PMID 17585979)
- [Clofibrate co-treated with Acetaminophen] affects the expression of CD36 mRNA (PMID 17585979)
- PPARA affects the reaction [[Clofibrate co-treated with Acetaminophen] affects the expression of CD36 mRNA] (PMID 17585979)
- [Clofibrate co-treated with Acetaminophen] affects the expression of CD4 mRNA (PMID 17585979)
- PPARA affects the reaction [[Clofibrate co-treated with Acetaminophen] affects the expression of CD4 mRNA] (PMID 17585979)
- [Clofibrate co-treated with Acetaminophen] affects the expression of CD59A mRNA (PMID 17585979)
- PPARA affects the reaction [[Clofibrate co-treated with Acetaminophen] affects the expression of CD59A mRNA] (PMID 17585979)
- [Clofibrate co-treated with Acetaminophen] affects the expression of CD5L mRNA (PMID 17585979)
- PPARA affects the reaction [[Clofibrate co-treated with Acetaminophen] affects the expression of CD5L mRNA] (PMID 17585979)
- [Clofibrate co-treated with Acetaminophen] affects the expression of CD74 mRNA (PMID 17585979)
- PPARA affects the reaction [[Clofibrate co-treated with Acetaminophen] affects the expression of CD74 mRNA] (PMID 17585979)
- [Clofibrate co-treated with Acetaminophen] affects the expression of CD8B1 mRNA (PMID 17585979)
- PPARA affects the reaction [[Clofibrate co-treated with Acetaminophen] affects the expression of CD8B1 mRNA] (PMID 17585979)
- [Clofibrate co-treated with Acetaminophen] affects the expression of CDC25C mRNA (PMID 17585979)
- PPARA affects the reaction [[Clofibrate co-treated with Acetaminophen] affects the expression of CDC25C mRNA] (PMID 17585979)
- [Clofibrate co-treated with Acetaminophen] affects the expression of CDC34 mRNA (PMID 17585979)
- PPARA affects the reaction [[Clofibrate co-treated with Acetaminophen] affects the expression of CDC34 mRNA] (PMID 17585979)
- [Clofibrate co-treated with Acetaminophen] affects the expression of CDK2 mRNA (PMID 17585979)
- PPARA affects the reaction [[Clofibrate co-treated with Acetaminophen] affects the expression of CDK2 mRNA] (PMID 17585979)
- [Clofibrate co-treated with Acetaminophen] affects the expression of CDK5RAP3 mRNA (PMID 17585979)
- PPARA affects the reaction [[Clofibrate co-treated with Acetaminophen] affects the expression of CDK5RAP3 mRNA] (PMID 17585979)
- [Clofibrate co-treated with Acetaminophen] affects the expression of CDKL2 mRNA (PMID 17585979)
- PPARA affects the reaction [[Clofibrate co-treated with Acetaminophen] affects the expression of CDKL2 mRNA] (PMID 17585979)
- [Clofibrate co-treated with Acetaminophen] affects the expression of CDKN1A mRNA (PMID 17585979)
- PPARA affects the reaction [[Clofibrate co-treated with Acetaminophen] affects the expression of CDKN1A mRNA] (PMID 17585979)
- PPARA affects the reaction [Clofibrate results in increased expression of CDS2 mRNA] (PMID 14594999)
- [Clofibrate co-treated with Acetaminophen] affects the expression of CDV3 mRNA (PMID 17585979)
- PPARA affects the reaction [[Clofibrate co-treated with Acetaminophen] affects the expression of CDV3 mRNA] (PMID 17585979)
- [Clofibrate co-treated with Acetaminophen] affects the expression of CEACAM1 mRNA (PMID 17585979)
- PPARA affects the reaction [[Clofibrate co-treated with Acetaminophen] affects the expression of CEACAM1 mRNA] (PMID 17585979)
- [Clofibrate co-treated with Acetaminophen] affects the expression of CEBPB mRNA (PMID 17585979)
- PPARA affects the reaction [[Clofibrate co-treated with Acetaminophen] affects the expression of CEBPB mRNA] (PMID 17585979)
- [Clofibrate co-treated with Acetaminophen] affects the expression of CEBPD mRNA (PMID 17585979)
- PPARA affects the reaction [[Clofibrate co-treated with Acetaminophen] affects the expression of CEBPD mRNA] (PMID 17585979)
- [Clofibrate co-treated with Acetaminophen] affects the expression of CELF2 mRNA (PMID 17585979)
- PPARA affects the reaction [[Clofibrate co-treated with Acetaminophen] affects the expression of CELF2 mRNA] (PMID 17585979)
- [Clofibrate co-treated with Acetaminophen] affects the expression of CER1 mRNA (PMID 17585979)
- PPARA affects the reaction [[Clofibrate co-treated with Acetaminophen] affects the expression of CER1 mRNA] (PMID 17585979)
- [Clofibrate co-treated with Acetaminophen] affects the expression of CES1D mRNA (PMID 17585979)
- PPARA affects the reaction [[Clofibrate co-treated with Acetaminophen] affects the expression of CES1D mRNA] (PMID 17585979)
- [Clofibrate co-treated with Acetaminophen] affects the expression of CFH mRNA (PMID 17585979)
- PPARA affects the reaction [[Clofibrate co-treated with Acetaminophen] affects the expression of CFH mRNA] (PMID 17585979)
- [Clofibrate co-treated with Acetaminophen] affects the expression of CFI mRNA (PMID 17585979)
- PPARA affects the reaction [[Clofibrate co-treated with Acetaminophen] affects the expression of CFI mRNA] (PMID 17585979)
- [Clofibrate co-treated with Acetaminophen] affects the expression of CHAF1B mRNA (PMID 17585979)
- PPARA affects the reaction [[Clofibrate co-treated with Acetaminophen] affects the expression of CHAF1B mRNA] (PMID 17585979)
- [Clofibrate co-treated with Acetaminophen] affects the expression of CHCHD10 mRNA (PMID 17585979)
- PPARA affects the reaction [[Clofibrate co-treated with Acetaminophen] affects the expression of CHCHD10 mRNA] (PMID 17585979)
- [Clofibrate co-treated with Acetaminophen] affects the expression of CHCHD3 mRNA (PMID 17585979)
- PPARA affects the reaction [[Clofibrate co-treated with Acetaminophen] affects the expression of CHCHD3 mRNA] (PMID 17585979)
- [Clofibrate co-treated with Acetaminophen] affects the expression of CHCHD6 mRNA (PMID 17585979)
- PPARA affects the reaction [[Clofibrate co-treated with Acetaminophen] affects the expression of CHCHD6 mRNA] (PMID 17585979)
- [Clofibrate co-treated with Acetaminophen] affects the expression of CHD4 mRNA (PMID 17585979)
- PPARA affects the reaction [[Clofibrate co-treated with Acetaminophen] affects the expression of CHD4 mRNA] (PMID 17585979)
- [Clofibrate co-treated with Acetaminophen] affects the expression of CHKA mRNA (PMID 17585979)
- PPARA affects the reaction [[Clofibrate co-treated with Acetaminophen] affects the expression of CHKA mRNA] (PMID 17585979)
- [Clofibrate co-treated with Acetaminophen] affects the expression of CHKB mRNA (PMID 17585979)
- PPARA affects the reaction [[Clofibrate co-treated with Acetaminophen] affects the expression of CHKB mRNA] (PMID 17585979)
- [Clofibrate co-treated with Acetaminophen] affects the expression of CHPT1 mRNA (PMID 17585979)
- PPARA affects the reaction [[Clofibrate co-treated with Acetaminophen] affects the expression of CHPT1 mRNA] (PMID 17585979)
- [Clofibrate co-treated with Acetaminophen] affects the expression of CHRNB2 mRNA (PMID 17585979)
- PPARA affects the reaction [[Clofibrate co-treated with Acetaminophen] affects the expression of CHRNB2 mRNA] (PMID 17585979)
- [Clofibrate co-treated with Acetaminophen] affects the expression of CKAP2 mRNA (PMID 17585979)
- PPARA affects the reaction [[Clofibrate co-treated with Acetaminophen] affects the expression of CKAP2 mRNA] (PMID 17585979)
- [Clofibrate co-treated with Acetaminophen] affects the expression of CLCN1 mRNA (PMID 17585979)
- PPARA affects the reaction [[Clofibrate co-treated with Acetaminophen] affects the expression of CLCN1 mRNA] (PMID 17585979)
- [Clofibrate co-treated with Acetaminophen] affects the expression of CLDN6 mRNA (PMID 17585979)
- PPARA affects the reaction [[Clofibrate co-treated with Acetaminophen] affects the expression of CLDN6 mRNA] (PMID 17585979)
- [Clofibrate co-treated with Acetaminophen] affects the expression of CLEC4F mRNA (PMID 17585979)
- PPARA affects the reaction [[Clofibrate co-treated with Acetaminophen] affects the expression of CLEC4F mRNA] (PMID 17585979)
- [Clofibrate co-treated with Acetaminophen] affects the expression of CLN6 mRNA (PMID 17585979)
- PPARA affects the reaction [[Clofibrate co-treated with Acetaminophen] affects the expression of CLN6 mRNA] (PMID 17585979)
- [Clofibrate co-treated with Acetaminophen] affects the expression of CMBL mRNA (PMID 17585979)
- PPARA affects the reaction [[Clofibrate co-treated with Acetaminophen] affects the expression of CMBL mRNA] (PMID 17585979)
- [Clofibrate co-treated with Acetaminophen] affects the expression of CNTN1 mRNA (PMID 17585979)
- PPARA affects the reaction [[Clofibrate co-treated with Acetaminophen] affects the expression of CNTN1 mRNA] (PMID 17585979)
- [Clofibrate co-treated with Acetaminophen] affects the expression of COL17A1 mRNA (PMID 17585979)
- PPARA affects the reaction [[Clofibrate co-treated with Acetaminophen] affects the expression of COL17A1 mRNA] (PMID 17585979)
- [Clofibrate co-treated with Acetaminophen] affects the expression of COL18A1 mRNA (PMID 17585979)
- PPARA affects the reaction [[Clofibrate co-treated with Acetaminophen] affects the expression of COL18A1 mRNA] (PMID 17585979)
- [Clofibrate co-treated with Acetaminophen] affects the expression of COL1A1 mRNA (PMID 17585979)
- PPARA affects the reaction [[Clofibrate co-treated with Acetaminophen] affects the expression of COL1A1 mRNA] (PMID 17585979)
- [Clofibrate co-treated with Acetaminophen] affects the expression of COPB2 mRNA (PMID 17585979)
- PPARA affects the reaction [[Clofibrate co-treated with Acetaminophen] affects the expression of COPB2 mRNA] (PMID 17585979)
- [Clofibrate co-treated with Acetaminophen] affects the expression of COPS6 mRNA (PMID 17585979)
- PPARA affects the reaction [[Clofibrate co-treated with Acetaminophen] affects the expression of COPS6 mRNA] (PMID 17585979)
- [Clofibrate co-treated with Acetaminophen] affects the expression of COPZ2 mRNA (PMID 17585979)
- PPARA affects the reaction [[Clofibrate co-treated with Acetaminophen] affects the expression of COPZ2 mRNA] (PMID 17585979)
- [Clofibrate co-treated with Acetaminophen] affects the expression of COQ4 mRNA (PMID 17585979)
- PPARA affects the reaction [[Clofibrate co-treated with Acetaminophen] affects the expression of COQ4 mRNA] (PMID 17585979)
- [Clofibrate co-treated with Acetaminophen] affects the expression of COQ9 mRNA (PMID 17585979)
- PPARA affects the reaction [[Clofibrate co-treated with Acetaminophen] affects the expression of COQ9 mRNA] (PMID 17585979)
- [Clofibrate co-treated with Acetaminophen] affects the expression of COX17 mRNA (PMID 17585979)
- PPARA affects the reaction [[Clofibrate co-treated with Acetaminophen] affects the expression of COX17 mRNA] (PMID 17585979)
- [Clofibrate co-treated with Acetaminophen] affects the expression of COX6A1 mRNA (PMID 17585979)
- PPARA affects the reaction [[Clofibrate co-treated with Acetaminophen] affects the expression of COX6A1 mRNA] (PMID 17585979)
- [Clofibrate co-treated with Acetaminophen] affects the expression of COX6B2 mRNA (PMID 17585979)
- PPARA affects the reaction [[Clofibrate co-treated with Acetaminophen] affects the expression of COX6B2 mRNA] (PMID 17585979)
- [Clofibrate co-treated with Acetaminophen] affects the expression of COX6C mRNA (PMID 17585979)
- PPARA affects the reaction [[Clofibrate co-treated with Acetaminophen] affects the expression of COX6C mRNA] (PMID 17585979)
